Organism: Staphylococcus epidermidis (strain ATCC 12228 / FDA PCI 1200)

Sub-pathway: IMP from hypoxanthine
Step 1 of 1: Hypoxanthine-guanine phosphoribosyltransferase, gene hpt (SE_2273), UniProt Q8CQV4, EC 2.4.2.8
  hypoxanthine + 5-phospho-alpha-D-ribose 1-diphosphate => IMP + diphosphate [RHEA:17973]
  guanine + 5-phospho-alpha-D-ribose 1-diphosphate => GMP + diphosphate [RHEA:25424]
  Cofactors: Mg(2+)
  Location: Cytoplasm
  Evidence for the pathway: by similarity

Pathway: IMP biosynthesis via salvage pathway (purine metabolism) in Staphylococcus epidermidis (strain ATCC 12228 / FDA PCI 1200).
